Organism: Homo sapiens
Source: TCDB, family

Members (98):
- FLVCR1, FLVCR2, GLMP, MFSD14A, MFSD14B, MFSD4A, MFSD4B, MFSD5, MFSD6, MFSD6L, MFSD8, MFSD9, SLC16A1, SLC16A10, SLC16A11, SLC16A12, SLC16A13, SLC16A14, SLC16A2, SLC16A3, SLC16A4, SLC16A5, SLC16A6, SLC16A7, SLC16A8, SLC16A9, SLC17A1, SLC17A2, SLC17A3, SLC17A4, SLC17A5, SLC17A6, SLC17A7, SLC17A8, SLC17A9, SLC18A1, SLC18A2, SLC18A3, SLC18B1, SLC22A1, SLC22A10, SLC22A11, SLC22A12, SLC22A13, SLC22A14, SLC22A15, SLC22A16, SLC22A17, SLC22A2, SLC22A20P
- SLC22A23, SLC22A24, SLC22A25, SLC22A3, SLC22A31, SLC22A4, SLC22A5, SLC22A6, SLC22A7, SLC22A8, SLC22A9, SLC2A1, SLC2A10, SLC2A11, SLC2A12, SLC2A13, SLC2A14, SLC2A2, SLC2A3, SLC2A4, SLC2A5, SLC2A6, SLC2A7, SLC2A8, SLC2A9, SLC33A1, SLC37A1, SLC37A2, SLC37A3, SLC37A4, SLC43A1, SLC43A2, SLC43A3, SLC46A1, SLC46A2, SLC46A3, SLC49A3, SLC49A4, SLC5A2, SLC67A1, SPNS1, SPNS2, SPNS3, SV2B, SV2C, SVOPL, UNC93A, UNC93B1

Category: Major Facilitator (MFS)